Increase, Oxidative Stress leads to Decreased, Neuronal network function in adult brain
Key event relationship 3322, AOP-Wiki
Upstream event: Increase, Oxidative Stress
Downstream event: Decreased, Neuronal network function in adult brain

Part of:
- Neuron defect induced early behavioral change (AOP 471)